Caption: Model summarizing Che2 protein interactions and phosphotransfer reactions consistent with the results of this study. In the presence of O2 (left), Aer2 signaling increases the autophosphorylation of bound CheA2. CheY2 then dephosphorylates CheA2, but does not stably retain phosphate. CheY2 activity enhances CheY2/CheD interactions. Phosphotransfer from CheA2 to CheB2 enhances CheB2 phosphatase activity so that Aer2 is demethylated to terminate signaling. In the absence of O2 (right), Aer2 does not signal, and CheY2/CheD interactions attenuate. This frees CheD to augment CheR2-mediated methylation of Aer2, enhancing the probability of Aer2 signaling. Since CheY2 does not stably retain phosphate, CheA2 possibly transfers a phosphoryl group to an alternative response regulator (Rec) to modulate the cellular response. Abbreviation: SAM, S-adenosylmethionine.
Paper: DECIPHERING THE CHE2 CHEMOSENSORY PATHWAY AND THE ROLES OF INDIVIDUAL CHE2 PROTEINS FROM PSEUDOMONAS AERUGINOSA. Emilie Orillard, et al. Mol Microbiol. ;115(2):222-237. PMC7897226, F8
Pathway figure: DECIPHERING THE CHE2 CHEMOSENSORY PATHWAY AND THE ROLES OF INDIVIDUAL CHE2 PROTEINS FROM PSEUDOMONAS AERUGINOSA
